Organism: Homo sapiens

Regulation collected from pathway and interaction resources:
- MYC (Myc proto-oncogene protein) represses transcription of [this gene product] [TransmiR; PMID 18066065, 19211792]
- E2F1 (Transcription factor E2F1) induces transcription of [this gene product] [TransmiR; PMID 21454377]
- PAX5 (Paired box protein Pax-5) represses transcription of [this gene product] [TransmiR; PMID 23995789]
- REPIN1 (DNA-binding protein REPIN1) represses transcription of [this gene product] [TransmiR; PMID 24285725]
- STAT3 (Signal transducer and activator of transcription 3) induces transcription of [this gene product] [TransmiR; PMID 23725032]
- TP53 (Cellular tumor antigen p53) induces transcription of [this gene product] [TransmiR; PMID 21205967]

Target: hsa-miR-16
Identifier: MIMAT0000069